# GNRHR
Organism: Homo sapiens
Identifier: P30968
Protein name: Gonadotropin-releasing hormone receptor

Regulation collected from pathway and interaction resources:
GNRH1 (Progonadoliberin-1) activates GNRHR [CellCall, CellChatDB, CellPhoneDB, CellTalkDB, Fantom5, Guide2Pharma, HPMR, HPRD, KEGG, KEGG-MEDICUS, Ramilowski2015, SPIKE, STRING, Wang, connectomeDB2020, iTALK, scConnect; PMID 11726197, 17095587, 17452338, 414473, 9414473, 19640273, 26398856, 26774084, 4930860]
GNRH2 (Progonadoliberin-2) activates GNRHR [CellCall, CellPhoneDB, CellTalkDB, Fantom5, Guide2Pharma, KEGG-MEDICUS, Ramilowski2015, STRING, Wang, connectomeDB2020, iTALK, scConnect; PMID 17942747, 17452338, 19638591]
LHX3 (LIM/homeobox protein Lhx3) acts on GNRHR [SPIKE; PMID 16613990]
NR5A1 (Steroidogenic factor 1) activates GNRHR [SPIKE; PMID 15561800]
SMAD2 (SMAD family member 2) activates GNRHR [SPIKE; PMID 15561800]
SMAD3 (SMAD family member 3) activates GNRHR [SPIKE; PMID 15561800]
SMAD4 (SMAD family member 4) activates GNRHR [SPIKE; PMID 15561800]
Signalling regulators without a cited paper, each activates GNRHR: CANX [Wang]
Signalling regulators without a cited paper, each acts on GNRHR: NSMF [CellPhoneDB]
NR5A1 (Steroidogenic factor 1) induces transcription of GNRHR [ExTRI, TFactS; PMID 11158337, 16613990, 17293441, 9002645, 9607816]
ESR1 (Estrogen receptor) represses transcription of GNRHR [ExTRI, GEREDB, HTRIdb; PMID 12947046, 18414489]
FOSB+JUN complex induces transcription of GNRHR [ExTRI, TFactS; PMID 12644302, 12947046]
FOSB+JUNB complex induces transcription of GNRHR [ExTRI, TFactS; PMID 12644302, 12947046]
FOSB+JUND complex induces transcription of GNRHR [ExTRI, TFactS; PMID 12644302, 12947046]
FOSL1+JUN complex induces transcription of GNRHR [ExTRI, TFactS; PMID 12644302, 12947046]
FOSL1+JUNB complex induces transcription of GNRHR [ExTRI, TFactS; PMID 12644302, 12947046]
FOSL1+JUND complex induces transcription of GNRHR [ExTRI, TFactS; PMID 12644302, 12947046]
FOSL2+JUN complex induces transcription of GNRHR [ExTRI, TFactS; PMID 12644302, 12947046]
FOSL2+JUNB complex induces transcription of GNRHR [ExTRI, TFactS; PMID 12644302, 12947046]
FOSL2+JUND complex induces transcription of GNRHR [ExTRI, TFactS; PMID 12644302, 12947046]
FOS+JUN complex induces transcription of GNRHR [ExTRI, TFactS; PMID 12644302, 12947046]
FOS+JUNB complex induces transcription of GNRHR [ExTRI, TFactS; PMID 12644302, 12947046]
FOS+JUND complex induces transcription of GNRHR [ExTRI, TFactS; PMID 12644302, 12947046]
JUN complex induces transcription of GNRHR [ExTRI, TFactS; PMID 12644302, 12947046]
JUNB complex induces transcription of GNRHR [ExTRI, TFactS; PMID 12644302, 12947046]
JUNB+JUND complex induces transcription of GNRHR [ExTRI, TFactS; PMID 12644302, 12947046]
JUND complex induces transcription of GNRHR [ExTRI, TFactS; PMID 12644302, 12947046]
JUN+JUNB complex induces transcription of GNRHR [ExTRI, TFactS; PMID 12644302, 12947046]
JUN+JUND complex induces transcription of GNRHR [ExTRI, TFactS; PMID 12644302, 12947046]
ASCL1 (Achaete-scute homolog 1) induces transcription of GNRHR [ExTRI, Pavlidis2021; PMID 18760324]
CREB1 (Cyclic AMP-responsive element-binding protein 1) induces transcription of GNRHR [ExTRI, NTNU.Curated, RegNetwork, TRED, DoRothEA confidence D; PMID 11466226]
GATA2 (Endothelial transcription factor GATA-2) induces transcription of GNRHR [ExTRI, NTNU.Curated, PAZAR, TFactS, DoRothEA confidence D; PMID 23211524]
JUN (Transcription factor Jun) induces transcription of GNRHR [ExTRI, RegNetwork, TFactS, TRED, TRRD, DoRothEA confidence A; PMID 15226417]
LHX3 (LIM/homeobox protein Lhx3) induces transcription of GNRHR [ExTRI, TFe, DoRothEA confidence A; PMID 16613990]
MSX1 (Homeobox protein MSX-1) represses transcription of GNRHR [ExTRI, NTNU.Curated; PMID 23371388]
NEUROD1 (Neurogenic differentiation factor 1) induces transcription of GNRHR [ExTRI, Pavlidis2021; PMID 18760324]
NR3C1 (Glucocorticoid receptor) induces transcription of GNRHR [ExTRI, NTNU.Curated; PMID 12644302]
POU2F1 (POU domain, class 2, transcription factor 1) represses transcription of GNRHR [ExTRI, NTNU.Curated; PMID 12446597]
Transcription factors without a cited paper, each induces transcription of GNRHR: GATA3 [TFactS]
Small molecules without a cited paper, each acts on GNRHR: 101755083, 10348973, 16136245, 25074470, 25077993, 50225, 5311128, 657181 [CancerDrugsDB]

Intercellular roles and location: cell surface, plasma membrane, receptor, transmembrane